IMP biosynthesis via de novo pathway in Staphylococcus aureus (strain USA300)

Class: Purine metabolism

Sub-pathway: 5-amino-1-(5-phospho-D-ribosyl)imidazole from N(2)-formyl-N(1)-(5-phospho-D-ribosyl)glycinamide
Step 1 of 2: Phosphoribosylformylglycinamidine synthase subunit PurL, gene purL (SAUSA300_0971), UniProt Q2FI09, EC 6.3.5.3
  N(2)-formyl-N(1)-(5-phospho-beta-D-ribosyl)glycinamide + L-glutamine + ATP + H2O = 2-formamido-N(1)-(5-O-phospho-beta-D-ribosyl)acetamidine + L-glutamate + ADP + phosphate + H(+) [RHEA:17129]
  Location: Cytoplasm
  Function: Part of the phosphoribosylformylglycinamidine synthase complex involved in the purines biosynthetic pathway. Catalyzes the ATP-dependent conversion of formylglycinamide ribonucleotide (FGAR) and glutamine to yield formylglycinamidine ribonucleotide (FGAM) and glutamate. The FGAM synthase complex is composed of three subunits. PurQ produces an ammonia molecule by converting glutamine to glutamate. PurL transfers the ammonia molecule to FGAR to form FGAM in an ATP-dependent manner. PurS interacts with PurQ and PurL and is thought to assist in the transfer of the ammonia molecule from PurQ to PurL.
  Evidence for the pathway: by sequence model
Step 1 of 2: Phosphoribosylformylglycinamidine synthase subunit PurQ, gene purQ (SAUSA300_0970), UniProt Q2FI10, EC 6.3.5.3, 3.5.1.2
  N(2)-formyl-N(1)-(5-phospho-beta-D-ribosyl)glycinamide + L-glutamine + ATP + H2O = 2-formamido-N(1)-(5-O-phospho-beta-D-ribosyl)acetamidine + L-glutamate + ADP + phosphate + H(+) [RHEA:17129]
  L-glutamine + H2O = L-glutamate + NH4(+) [RHEA:15889]
  Location: Cytoplasm
  Function: Part of the phosphoribosylformylglycinamidine synthase complex involved in the purines biosynthetic pathway. Catalyzes the ATP-dependent conversion of formylglycinamide ribonucleotide (FGAR) and glutamine to yield formylglycinamidine ribonucleotide (FGAM) and glutamate. The FGAM synthase complex is composed of three subunits. PurQ produces an ammonia molecule by converting glutamine to glutamate. PurL transfers the ammonia molecule to FGAR to form FGAM in an ATP-dependent manner. PurS interacts with PurQ and PurL and is thought to assist in the transfer of the ammonia molecule from PurQ to PurL.
  Evidence for the pathway: by sequence model
Step 2 of 2: Phosphoribosylformylglycinamidine cyclo-ligase, gene purM (SAUSA300_0973), UniProt Q2FI07, EC 6.3.3.1
  2-formamido-N(1)-(5-O-phospho-beta-D-ribosyl)acetamidine + ATP = 5-amino-1-(5-phospho-beta-D-ribosyl)imidazole + ADP + phosphate + H(+) [RHEA:23032]
  Location: Cytoplasm
  Evidence for the pathway: by sequence model

Sub-pathway: 5-amino-1-(5-phospho-D-ribosyl)imidazole-4-carboxamide from 5-amino-1-(5-phospho-D-ribosyl)imidazole-4-carboxylate
Step 1 of 2: Phosphoribosylaminoimidazole-succinocarboxamide synthase, gene purC (SAUSA300_0968), UniProt Q2FI12, EC 6.3.2.6
  5-amino-1-(5-phospho-D-ribosyl)imidazole-4-carboxylate + L-aspartate + ATP = (2S)-2-[5-amino-1-(5-phospho-beta-D-ribosyl)imidazole-4-carboxamido]succinate + ADP + phosphate + 2 H(+) [RHEA:22628]
  Evidence for the pathway: by sequence model
Step 2 of 2: Adenylosuccinate lyase, gene purB (SAUSA300_1889), UniProt Q2FFI7, EC 4.3.2.2
  N(6)-(1,2-dicarboxyethyl)-AMP => fumarate + AMP [RHEA:16853]
  (2S)-2-[5-amino-1-(5-phospho-beta-D-ribosyl)imidazole-4-carboxamido]succinate => 5-amino-1-(5-phospho-beta-D-ribosyl)imidazole-4-carboxamide + fumarate [RHEA:23920]

Sub-pathway: 5-formamido-1-(5-phospho-D-ribosyl)imidazole-4-carboxamide from 5-amino-1-(5-phospho-D-ribosyl)imidazole-4-carboxamide (10-formyl THF route)
Step 1 of 1: Bifunctional purine biosynthesis protein PurH, gene purH (SAUSA300_0975), UniProt Q2FI05, EC 2.1.2.3, 3.5.4.10
  (6R)-10-formyltetrahydrofolate + 5-amino-1-(5-phospho-beta-D-ribosyl)imidazole-4-carboxamide = 5-formamido-1-(5-phospho-D-ribosyl)imidazole-4-carboxamide + (6S)-5,6,7,8-tetrahydrofolate [RHEA:22192]
  IMP + H2O = 5-formamido-1-(5-phospho-D-ribosyl)imidazole-4-carboxamide [RHEA:18445]
  Evidence for the pathway: by sequence model

Sub-pathway: IMP from 5-formamido-1-(5-phospho-D-ribosyl)imidazole-4-carboxamide
Step 1 of 1: Bifunctional purine biosynthesis protein PurH, gene purH (SAUSA300_0975), UniProt Q2FI05, EC 2.1.2.3, 3.5.4.10
  (6R)-10-formyltetrahydrofolate + 5-amino-1-(5-phospho-beta-D-ribosyl)imidazole-4-carboxamide = 5-formamido-1-(5-phospho-D-ribosyl)imidazole-4-carboxamide + (6S)-5,6,7,8-tetrahydrofolate [RHEA:22192]
  IMP + H2O = 5-formamido-1-(5-phospho-D-ribosyl)imidazole-4-carboxamide [RHEA:18445]
  Evidence for the pathway: by sequence model
